Chromotropic acid
KEGG compound C11323
Also called: 4,5-Dihydroxynaphthalene-2,7-disulfonic acid

Properties
  Formula: C10H8O8S2
  Exact mass: 319.9661
  Mol weight: 320.30

Cross-references
  CAS: 148-25-4
  PubChem: 13498
  NIKKAJI: J5.844K
